1,2-diacylglycero-3-phosphocholine
==================================

SwissLipids class SLM:000055211.
Abbreviation: PC
Synonyms: Phosphatidylcholine
Parent class: Glycerophosphocholines
Formula: C10H18NO8PR2
SMILES: C[N+](C)(C)CCOP([O-])(=O)OCC(COC([*])=O)OC([*])=O
ChEBI: CHEBI:64482
Subclasses: 1,2-diacyl-sn-glycero-3-phosphocholine
Lipid structures in the class: 6556